Lesiczka2024 - Genome-scale Metabolic Model Midichloria mitochondrii (BioModels MODEL2404170001): genome-scale metabolic model of Candidatus Midichloria mitochondrii
Genome-scale Metabolic Model of Midichloria mitochondrii created with the CarveMe reconstruction tool.

The model has 1126 reactions, 881 metabolites and 265 genes. Metabolites by compartment: cytosol 558, periplasm 175, extracellular space 148.
The model assigns no subsystems; reactions are grouped by the KEGG pathway of their KEGG reaction, so a group may be only a fragment of its pathway.

Subsystems (reactions, genes):
- Reactions with no subsystem: 376, 102
- Transport reactions: 349, 62
- Exchange and demand reactions: 146, 0
- Pyrimidine metabolism: 32, 18
- Purine metabolism: 28, 16
- Arginine and proline metabolism: 13, 6
- Carbon fixation pathways in prokaryotes: 12, 12
- Alanine, aspartate and glutamate metabolism: 12, 8
- Carbon fixation in photosynthetic organisms: 12, 10
- Pyruvate metabolism: 11, 8
- Terpenoid backbone biosynthesis: 10, 9
- Porphyrin and chlorophyll metabolism: 10, 8
- Amino sugar and nucleotide sugar metabolism: 9, 8
- Folate biosynthesis: 9, 8
- Pantothenate and CoA biosynthesis: 9, 6
- Valine, leucine and isoleucine biosynthesis: 9, 2
- Valine, leucine and isoleucine degradation: 8, 4
- Glyoxylate and dicarboxylate metabolism: 8, 7
- Citrate cycle (TCA cycle): 8, 7
- Phenylalanine, tyrosine and tryptophan biosynthesis: 8, 4
- Glycine, serine and threonine metabolism: 7, 6
- Propanoate metabolism: 7, 6
- Cysteine and methionine metabolism: 7, 7
- Lysine biosynthesis: 7, 7
- One carbon pool by folate: 7, 4
- Glycolysis / Gluconeogenesis: 7, 6
- Nicotinate and nicotinamide metabolism: 7, 5
- Peptidoglycan biosynthesis: 6, 6
- Glutathione metabolism: 6, 6
- Lysine degradation: 5, 4
- Vitamin B6 metabolism: 5, 2
- Methane metabolism: 5, 5
- Fructose and mannose metabolism: 5, 6
- Nitrogen metabolism: 5, 5
- Ubiquinone and other terpenoid-quinone biosynthesis: 5, 2
- Sulfur metabolism: 5, 1
- Phenylalanine metabolism: 4, 5
- Fatty acid degradation: 4, 3
- Biotin metabolism: 4, 3
- Pentose and glucuronate interconversions: 4, 3
- D-Glutamine and D-glutamate metabolism: 4, 4
- Glucosinolate biosynthesis: 4, 1
- Fatty acid biosynthesis: 3, 4
- Benzoate degradation: 3, 2
- Butanoate metabolism: 3, 2
- Biosynthesis of siderophore group nonribosomal peptides: 3, 1
- Thiamine metabolism: 3, 2
- Glycerophospholipid metabolism: 3, 1
- Inositol phosphate metabolism: 3, 3
- D-Alanine metabolism: 2, 2
- Cyanoamino acid metabolism: 2, 2
- Starch and sucrose metabolism: 2, 2
- Ascorbate and aldarate metabolism: 2, 1
- Tropane, piperidine and pyridine alkaloid biosynthesis: 2, 3
- Pentose phosphate pathway: 2, 2
- Tyrosine metabolism: 2, 2
- Novobiocin biosynthesis: 2, 2
- Isoquinoline alkaloid biosynthesis: 2, 2
- Synthesis and degradation of ketone bodies: 1, 2
- Tryptophan metabolism: 1, 2
- Fatty acid elongation: 1, 0
- Tetracycline biosynthesis: 1, 1
- Aflatoxin biosynthesis: 1, 1
- beta-Alanine metabolism: 1, 1
- Galactose metabolism: 1, 1
- Taurine and hypotaurine metabolism: 1, 1
- Aminoacyl-tRNA biosynthesis: 1, 2
- Streptomycin biosynthesis: 1, 2
- Riboflavin metabolism: 1, 1

Biomass reaction Biomass reaction: 0.000223 10-Formyltetrahydrofolate + 0.513689 L-Alanine + 0.000223 S-Adenosyl-L-methionine + 0.295792 L-Arginine + 0.241055 L-Asparagine + 0.241055 L-Aspartate + 54.1248 ATP + 0.005205 Calcium + 0.005205 Chloride + 0.000576 Coenzyme A + 0.0001 Co2+ + 0.133508 CTP + 0.000709 Copper + 0.09158 L-Cysteine + 0.026166 DATP + 0.027017 DCTP + 0.027017 DGTP + 0.026166 DTTP + 0.000223 Flavin adenine dinucleotide oxidized + 0.006715 Fe2+ + 0.007808 Iron (Fe3+) + 0.26316 L-Glutamine + 0.26316 L-Glutamate + 0.612638 Glycine + 0.215096 GTP + 48.6015 H2O + 0.094738 L-Histidine + 0.290529 L-Isoleucine + 0.195193 Potassium + 0.450531 L-Leucine + 0.343161 L-Lysine + 0.153686 L-Methionine + 0.008675 Magnesium + 0.000223 5,10-Methylenetetrahydrofolate + 0.000691 Manganese + 0.0001 Menaquinol 8 + 0.001831 Nicotinamide adenine dinucleotide + 0.000447 Nicotinamide adenine dinucleotide phosphate + 0.185265 L-Phenylalanine + 0.221055 L-Proline + 0.000223 Pyridoxal 5'-phosphate + 0.000223 Riboflavin C17H20N4O6 + 0.215792 L-Serine + 0.004338 Sulfate + 0.000223 5,6,7,8-Tetrahydrofolate + 0.000223 Thiamine diphosphate + 0.253687 L-Threonine + 0.056843 L-Tryptophan + 0.137896 L-Tyrosine + 0.1 Undecaprenyl-diphospho-N-acetylmuramoyl-(N-acetylglucosamine)-L-ala-D-glu-meso-2,6-diaminopimeloyl-D-ala-D-ala + 0.144104 UTP + 0.423162 L-Valine + 0.000341 Zinc => 53.95 ADP + 53.95 H+ + 53.9457 Phosphate + 0.773903 Diphosphate